MNXR135588: R07538

Reaction: Hydroxyspheroidene + O2 = Hydroxyspheroidenone + H2O
Mass and charge balanced.
EC numbers: 1.-.-.-

The same reaction in each source database:
- ModelSEED rxn07369 (R07538): O2 + Hydroxyspheroidene = H2O + Hydroxyspheroidenone
